# benzoylformate decarboxylase
KEGG ortholog K01576
Symbol: mdlC
EC: 4.1.1.7

Reactions catalysed:
  alpha-Oxo-benzeneacetic acid <=> Benzaldehyde + CO2 (R01764)
  4-Hydroxyphenylglyoxylate <=> 4-Hydroxybenzaldehyde + CO2 (R02672)

Pathways:
  Aminobenzoate degradation (map00627)
  Microbial metabolism in diverse environments (map01120)

Functional classification:
  Enzymes > 4. Lyases > 4.1  Carbon-carbon lyases > 4.1.1  Carboxy-lyases > 4.1.1.7  benzoylformate decarboxylase

Genes in model organisms:
  Pseudomonas aeruginosa PAO1: mdlC

Cross-references:
  COG: COG0028
  GO: 0050695

References:
  Tsou AY et al. Mandelate pathway of Pseudomonas putida: sequence relationships involving mandelate racemase, (S)-mandelate dehydrogenase, and benzoylformate decarboxylase and expression of benzoylformate decarboxylase in Escherichia coli. Biochemistry 29:9856-62 (1990) PMID:2271624
